Models for drug-induced repeat deletion
Chemotherapeutic deletion of CTG repeats in lymphoblast cells from DM1 patients. Vera I. Hashem, et al. Nucleic Acids Res. 2004;32(21):6334-6346. PMC535684, F8

Models for drug-induced repeat deletion. Left panel. (A) Replication restart. DNA damage within a (CAG)n tract in the leading template strand, indicated by the asterisk, may cause DNA synthesis arrest and replication fork collapse. The dark thick region represents a (CTG)n tract, while the lighter thick region represents the complementary (CAG)n strand. Steps a–i are based on the understanding of the pathway for replication fork restart that involves a double-strand break. This pathway appears to be a major source of spontaneous deletion in E.coli (,). Following fork collapse (b and c), fork reversal forms a ‘chicken-foot’ structure (d). If cleaved by a Holliday junction resolvase (at the arrows), a double-strand break ensues (e). End resection by a nuclease will lead to a single-strand 3′ end (f), which can initiate homologous strand invasion. During this process, misalignment can occur resulting in a (CAG)n hairpin (g). Branch migration will generate a Holliday junction (h), the resolution of which will restore the replication fork (i). Repeat deletion can occur at the point of misalignment at strand invasion or during synthesis of the restored lagging strand, in which the (CTG)n tract may form a stable hairpin. Right panel, following the introduction of a DNA damage within the repeat, two DNA repair pathways could lead to repeat deletion. (B) Repair involving a gap. An excision repair pathway may open up a gap (c) in which a (CTG)n [or (CAG)n] hairpin may form (d). Slipped misalignment with DNA replication would lead to repeat deletion in the nascent strand (e). Excision of the loop or a subsequent round of replication would lead to repeat deletion. (C) Double-strand break repair. A pathway involving a double-strand break within the repeat (c) may also lead to repeat deletion. Following end resection to generate complementary single strands (d), homologous pairing could occur with flaps (e) that, on removal and ligation, would lead to repair with deletion (f).
